oxalate degradation III

Organisms with evidence: Arabidopsis thaliana, Escherichia coli str. K-12 substr. MG1655, Oxalobacter formigenes, Moraxella sp., Methylorubrum extorquens AM1, [Candida] boidinii, Methanococcus maripaludis
Source: MetaCyc

Reaction steps:
1. succinyl-CoA + oxalate <=> succinate + oxalyl-CoA (EC 2.8.3.2; OXALATE-COA-TRANSFERASE-RXN)
   enzyme: oxalate CoA-transferase, gene not recorded
2. oxalyl-CoA + H+ => formyl-CoA + CO2 (EC 4.1.1.8; OXALYL-COA-DECARBOXYLASE-RXN)
   enzyme: oxalyl-CoA decarboxylase [Arabidopsis thaliana], encoded by AT5G17380 (At5g17380)
   enzyme: oxalyl-CoA decarboxylase [Escherichia coli], encoded by oxc (b2373); inhibited by coenzyme A (competitive)
   enzyme: oxalyl-CoA decarboxylase, gene not recorded; cofactors: thiamine diphosphate; inhibited by p-chloromercuriphenylsulfonate, Mg2+
   enzyme: oxalyl-CoA decarboxylase [Oxalobacter formigenes], encoded by oxc (P40149); cofactors: Mg2+, thiamine diphosphate
3. H2O + formyl-CoA => H+ + formate + coenzyme A (EC 3.1.2.10; FORMYL-COA-HYDROLASE-RXN)
   no enzyme is linked to this step in the database
4. formate + NAD+ <=> CO2 + NADH (EC 1.17.1.9; 1.2.1.2-RXN)
   enzyme: NAD-dependent formate dehydrogenase [Moraxella sp.], encoded by fdh (O08375); inhibited by azide, hydrogen cyanide, Ag+, N-ethylmaleimide, Hg2+, 5,5'-dithio-bis-2-nitrobenzoate
   enzyme: formate dehydrogenase, gene not recorded (protein NAD-dependent formate dehydrogenase monomer); cofactors: FMN; inhibited by p-hydroxymercuribenzoate, NADH (competitive), nitrate (competitive), azide (competitive), hydrogen cyanide
   enzyme: NAD-dependent formate dehydrogenase, gene not recorded (protein NAD-dependent formate dehydrogenase subunit); cofactors: bis(guanylyl tungstenpterin) cofactor; activated by Se0; inhibited by EDTA, hydrogen cyanide, hν, oxygen
   enzyme: NAD-dependent formate dehydrogenase [Methylobacterium extorquens], encoded by fdh1A (Q8KTI7) + fdh1B (Q8KTI8); cofactors: bis(guanylyl tungstenpterin) cofactor, an iron-sulfur cluster, FMN; inhibited by azide
   enzyme: formate dehydrogenase [Candida boidinii], encoded by FDH1 (O13437)
   enzyme: NAD-dependent formate dehydrogenase, gene not recorded (protein NAD-dependent formate dehydrogenase α subunit + NAD-dependent formate dehydrogenase β subunit); cofactors: FMN, an iron-sulfur cluster
   enzyme: NAD+-dependent formate dehydrogenase [Methanococcus maripaludis], encoded by fdhB1 (MMP1297) + fdhA1 (MMP1298)
   enzyme: NAD-dependent formate dehydrogenase, gene not recorded (protein NAD-linked formate dehydrogenase δ subunit + NAD-linked formate dehydrogenase γ subunit + NAD-linked formate dehydrogenase β subunit + NAD-linked formate dehydrogenase α subunit); cofactors: bis(guanylyl molybdopterin) cofactor, a flavin, an iron-sulfur cluster; inhibited by chloride, nitrite, NADP+, azide, cyanate
   enzyme: formate dehydrogenase [Arabidopsis thaliana], encoded by FDH1 (At5g14780)
5. oxalyl-CoA + NADPH + H+ <=> glyoxylate + coenzyme A + NADP+ (EC 1.2.1.17; GLYOXYLATE-DEHYDROGENASE-ACYLATING-RXN)
   enzyme: glyoxylate dehydrogenase, gene not recorded (protein glyoxylate dehydrogenase (acylating))
   follows step 1

Genes (8): AT5G17380, oxc, fdh, fdh1A, fdh1B, FDH1, fdhB1, fdhA1

Identifier: PWY-6696
Pathway class: Oxalate Degradation
Linked pathways: glyoxylate -> formaldehyde assimilation I (serine pathway) -> glycolate and glyoxylate degradation I
Expected taxonomic range: Bacteria
